# PRKCI (protein kinase C iota)

Organism: Homo sapiens
Source: PhosphoSitePlus regulatory sites

Modified sites with a known effect (3):
- T412 phosphorylation: RPGDTTStFCGTPNY | domain Pkinase | function: enzymatic activity, induced | PMID 15604232; 21281788
- Y430 phosphorylation: EILRGEDyGFSVDWW | domain Pkinase | function: protein conformation | PMID 17335005
- T564 phosphorylation: TNEPVQLtPDDDDIV | domain Pkinase_C | process: signaling pathway regulation | note: signaling for synaptic incorporation of AMPAR at activated synapses during LTP expression | PMID 23511975

Protein type: Cell adhesion; Cell development/differentiation; EC 2.7.11.13; KINASE; Kinase, protein; Motility/polarity/chemotaxis; Oncoprotein; Protein kinase, AGC; Protein kinase, Ser/Thr (non-receptor); Tumor suppressor
UniProt: P41743
